Reaction: (R)-1,2-O-Isopropylidene-sn-glycerol (MNXM165328) + butanoate (MNXM458) = (R)-3-Butanoyl-1,2-O-isopropylidene-sn-glycerol (MNXM165333) + H2O (WATER)
Not balanced or not checked.
Compounds:
- (R)-1,2-O-Isopropylidene-sn-glycerol (MNXM165328; sabiorkM:28664)
- butanoate (MNXM458; chebi:17968), C4H7O2, charge -1, SMILES CCCC(=O)[O-]
- (R)-3-Butanoyl-1,2-O-isopropylidene-sn-glycerol (MNXM165333; sabiorkM:28665)
- H2O (WATER; mnx:WATER), H2O, charge 0, SMILES [H]O[H]

The same reaction in each source database:
- SABIO-RK: H2O + (R)-3-Butanoyl-1,2-O-isopropylidene-sn-glycerol = Butanoate + (R)-1,2-O-Isopropylidene-sn-glycerol

Names: triacylglycerol lipase
EC numbers: 3.1.1.3 (triacylglycerol lipase)
Source identifiers: SABIO-RK 13295
MetaNetX MNXR131922
